Organism: Homo sapiens

Regulation collected from pathway and interaction resources:
1. FOXP3 (Forkhead box protein P3) regulates transcription of [this gene product] [HTRIdb; PMID 20554955]

Intercellular roles and location: ecm, extracellular, intracellular, secreted

Target: GASK1A
Identifier: Q9UFP1
Protein name: Golgi-associated kinase 1A